albonoursin synthase
Rhea reaction RHEA:35531

Enzyme classification: EC 1.3.3.13, albonoursin synthase
Equation: cyclo(L-phenylalanyl-L-leucyl) + 2 O2 = albonoursin + 2 H2O2
Participants:
- cyclo(L-phenylalanyl-L-leucyl): CHEBI:71608; formula C15H20N2O2, charge 0; SMILES CC(C)C[C@@H]1NC(=O)[C@H](Cc2ccccc2)NC1=O
- 2 x O2 [dioxygen]: CHEBI:15379; formula O2, charge 0; SMILES O=O
- albonoursin: CHEBI:71609; formula C15H16N2O2, charge 0; SMILES CC(C)/C=c1\[nH]c(=O)/c(=C/c2ccccc2)[nH]c1=O
- 2 x H2O2 [hydrogen peroxide]: CHEBI:16240; formula H2O2, charge 0; SMILES OO
Reaction SMILES (left to right): CC(C)C[C@@H]1NC(=O)[C@H](CC2=CC=CC=C2)NC1=O.O=O.O=O>>CC(C)/C=C1\NC(=O)/C(=C/C2=CC=CC=C2)NC1=O.[H]OO[H].[H]OO[H]
Status: approved, chemically balanced.
Cross-references: MetaCyc RXN-14310; KEGG R10329
Comment: Multi-step reaction: RHEA:35535 and RHEA:35539

Enzymes curated in Swiss-Prot (1 proteins, 1 organisms):
- Streptomyces noursei (Streptomyces albulus): albA, Albonoursin synthase (Q8GED9; experimental; PMID:11248691)

Literature: PMID:11248691, PMID:12498889
